Npc1l1 (MGI:MGI:2685089)
Organism: Mus musculus
Type: Gene Ontology causal activity model

Annotated activities:
- Npc1l1 acts causally upstream of or within cholesterol homeostasis [PMID 14976318]